Automatic matches of the figure's words to Homo sapiens gene names (unchecked): RHOA, ROCK2, USP22, SIRT1
Automatic matches of the figure's words to Mus musculus gene names (unchecked): Rhoa, Hif1a, Rock2, Usp22, Sirt1

Caption: Gα12 levels are lower in the liver of high-fat diet (HFD)-fed mice and in patients with steatosis and/or nonalcoholic steatohepatitis. Gα12 transduces signals of deubiquitination and stabilization of SIRT1 through HIF-1α-mediated transcriptional control of ubiquitin-specific peptidase 22 (USP22). SIRT1 governs the PPARα transcriptional network in metabolic processes, particularly fatty acid oxidation. The Gα12pathway facilitates whole-body energy expenditure through USP22/SIRT1-regulated mitochondrial respiration. Gα13 levels in skeletal muscle are decreased in the exercise-induced state (a condition of energy deficiency) but are increased in mice fed an HFD or in patients with type 2 diabetes. Gα13-RhoA-ROCK2 phosphorylates nuclear factor of activated T cells 1 (NFATc1) at Ser243 to inhibit NFATc1 activation. NFATc1 contributes to the transformation of fibers into oxidative-type fibers. Deficiency of Gα13 in skeletal muscle promotes energy expenditure, thereby protecting mice from metabolic challenge induced by NFATc1-dependent myofiber-type reprogramming.
Paper: Gα12/13 signaling in metabolic diseases. Yoon Mee Yang, et al. Exp Mol Med. 2020 Jun;52(6):896-910. PMC7338450, F2
Pathway figure: GA12/13 signaling in metabolic diseases
